pka1
Schizosaccharomyces pombe, Gene Ontology annotations (PomBase)

Regulator gene: SPBC106.10, cAMP-dependent protein kinase catalytic subunit Pka1

Targets (3):
- rst2 (SPAC6F12.02), DNA-binding transcription factor, glucose starvation sensing, Rst2: target of protein serine/threonine kinase activity, direct assay, during or as part of cellular response to glucose stimulus, negative regulation of transcription from RNA polymerase II promoter by glucose, PMID 11739717
- mei3 (SPBC119.04), meiosis inducing protein Mei3;protein Mei3: target of protein serine/threonine kinase activity, direct assay, PMID 12664134
- epe1 (SPCC622.16c), Jmjc domain-containing protein Epe1: target of protein serine/threonine kinase activity, direct assay, during or as part of cellular response to glucose stimulus, PMID 35171902
